Pathway: glycolysis
Organism: Omphalotus olearius (Jack o'lantern)

Class: Carbohydrate degradation

Sub-pathway: pyruvate from D-glyceraldehyde 3-phosphate
Step 1 of 5: Glyceraldehyde-3-phosphate dehydrogenase, gene GPD, UniProt Q8TFJ2, EC 1.2.1.12
  D-glyceraldehyde 3-phosphate + phosphate + NAD(+) = (2R)-3-phospho-glyceroyl phosphate + NADH + H(+) [RHEA:10300]
  Location: Cytoplasm
